# piboserod
Type: synthetic organic

Targets:
- 5-HT2B receptor [HTR2B] (antagonist; pKi 6.3; human; PMID 11504648)
- 5-HT2B receptor [HTR2B] (antagonist; pKi 6.6; human; PMID 15466450)
- 5-HT4 receptor [HTR4] (antagonist; pKi 8.8-10.4; human; PMID 15466450, 11504648, 9351641)